Module: Dimethylsulfoniopropionate (DMSP) degradation, demethylation pathway, DMSP => methanethiol
KEGG module M00990
Class: Pathway modules > Energy metabolism > Sulfur metabolism

Reaction steps:
1. S,S-Dimethyl-beta-propiothetin => 3-(Methylthio)propanoate. S,S-Dimethyl-beta-propiothetin + Tetrahydrofolate <=> 3-(Methylthio)propanoate + 5-Methyltetrahydrofolate (R10333, EC 2.1.1.269); catalysed by dimethylsulfoniopropionate demethylase (dmdA, K17486).
2. 3-(Methylthio)propanoate => 3-(Methylthio)propanoyl-CoA. ATP + 3-(Methylthio)propanoate + CoA <=> AMP + Diphosphate + 3-(Methylthio)propanoyl-CoA (R10820, EC 6.2.1.44); catalysed by 3-(methylthio)propionyl---CoA ligase (dmdB, K20034).
3. 3-(Methylthio)propanoyl-CoA => 3-(Methylthio)acryloyl-CoA. 3-(Methylthio)propanoyl-CoA + Acceptor <=> 3-(Methylthio)acryloyl-CoA + Reduced acceptor (R11130, EC 1.3.99.41); catalysed by 3-(methylsulfanyl)propanoyl-CoA dehydrogenase (dmdC, K20035).
4. 3-(Methylthio)acryloyl-CoA => Methanethiol + Acetaldehyde. 3-(Methylthio)acryloyl-CoA + 2 H2O <=> Acetaldehyde + Methanethiol + CoA + CO2 (R10936, EC 4.2.1.155); catalysed by (methylthio)acryloyl-CoA hydratase (dmdD, K20036).

Required orthologs, block by block:
1. dimethylsulfoniopropionate demethylase (dmdA, K17486)
2. 3-(methylthio)propionyl---CoA ligase (dmdB, K20034)
3. 3-(methylsulfanyl)propanoyl-CoA dehydrogenase (dmdC, K20035)
4. (methylthio)acryloyl-CoA hydratase (dmdD, K20036)

Logical definition:
K17486 K20034 K20035 K20036

Organisms with the complete set:
27 genomes: Bacteria 27
Including Hoeflea sp. IMCC20628, Hoeflea alexandrii, Labrenzia sp. VG12, Roseibium porphyridii, Ruegeria pomeroyi, Jannaschia sp. CCS1

Pathways:
Sulfur metabolism (map00920)
Metabolic pathways (map01100)
Microbial metabolism in diverse environments (map01120)

References:
Reisch CR et al. Novel pathway for assimilation of dimethylsulphoniopropionate widespread in marine bacteria. Nature 473:208-11 (2011) doi:10.1038/nature10078
Curson AR et al. Catabolism of dimethylsulphoniopropionate: microorganisms, enzymes and genes. Nat Rev Microbiol 9:849-59 (2011) doi:10.1038/nrmicro2653
He X-Y et al. SAR92 clade bacteria are potentially important DMSP degraders and sources of  climate-active gases in marine environments. mBio 14:e0146723 (2023) doi:10.1128/mbio.01467-23
